3-deoxy-D-manno-octulosonate biosynthesis in Synechococcus elongatus (strain ATCC 33912 / PCC 7942 / FACHB-805) (Anacystis nidulans R2)

Class: Carbohydrate biosynthesis

Sub-pathway: 3-deoxy-D-manno-octulosonate from D-ribulose 5-phosphate
Step 2 of 3: 2-dehydro-3-deoxyphosphooctonate aldolase, gene kdsA (Synpcc7942_2289), UniProt Q31KV0, EC 2.5.1.55
  D-arabinose 5-phosphate + phosphoenolpyruvate + H2O = 3-deoxy-alpha-D-manno-2-octulosonate-8-phosphate + phosphate [RHEA:14053]
  Location: Cytoplasm
  Evidence for the pathway: by sequence model
